# 4-methylaminobutanoate methylamidohydrolase
KEGG reaction R10101
Also called: 4-methylaminobutanoate:oxygen oxidoreductase (methylamine-forming)

Equation:
4-Methylaminobutyrate + Oxygen + H2O <=> Succinate semialdehyde + Methylamine + Hydrogen peroxide

Compounds:
  H2O (C00001, H2O)
  Oxygen (C00007, O2)
  Hydrogen peroxide (C00027, H2O2)
  Methylamine (C00218, CH5N)
  Succinate semialdehyde (C00232, C4H6O3)
  4-Methylaminobutyrate (C15987, C5H11NO2)

Substrate-product pairs:
  Succinate semialdehyde / 4-Methylaminobutyrate (RC00225)
  Methylamine / 4-Methylaminobutyrate (RC00807)
  Oxygen / Hydrogen peroxide (RC02755)

Pathways:
  Nicotinate and nicotinamide metabolism (map00760)
  Metabolic pathways (map01100)
  Microbial metabolism in diverse environments (map01120)

Modules:
  Nicotine degradation, pyridine pathway, nicotine => 2,6-dihydroxypyridine/succinate semialdehyde (M00810)

Enzymes:
  4-methylaminobutanoate oxidase (methylamine-forming) (EC 1.5.3.21)

Orthologs:
  4-methylaminobutanoate oxidase (methylamine-forming) (mao, K20155)

Cross-references:
  RHEA: 33918
